MNXR161896: Phospholipid: diacylglycerol acyltransferase (16:0/20:5(5Z,8Z,11Z,14Z,17Z)/20:4(5Z,8Z,11Z,14Z))

Reaction: 1,2-Diacyl-sn-glycerol(16:0/20:5(5Z,8Z,11Z,14Z,17Z)) (MNXM1091517) + Phosphatidylethanolamine(18:1(9Z)/20:4(5Z,8Z,11Z,14Z)) (MNXM1093882) = Triacylglycerol (16:0/20:5(5Z,8Z,11Z,14Z,17Z)/20:4(5Z,8Z,11Z,14Z)) (MNXM1094183) + 1-Oleoylglycerophosphoethanolamine (Delta 9) (MNXM9584)
Not balanced or not checked.
Compounds:
- 1,2-Diacyl-sn-glycerol(16:0/20:5(5Z,8Z,11Z,14Z,17Z)) (MNXM1091517; biggM:12dgr160205n3)
- Phosphatidylethanolamine(18:1(9Z)/20:4(5Z,8Z,11Z,14Z)) (MNXM1093882; biggM:pe1819Z204n6)
- Triacylglycerol (16:0/20:5(5Z,8Z,11Z,14Z,17Z)/20:4(5Z,8Z,11Z,14Z)) (MNXM1094183; biggM:tag160205n3204n6)
- 1-Oleoylglycerophosphoethanolamine (Delta 9) (MNXM9584; biggM:peole_hs), C23H46NO7P, charge 0, SMILES CCCCCCCC/C=C/CCCCCCCC(=O)OCC(O)COP(=O)(O)OCCN

The same reaction in each source database:
- BiGG PLDAGAT_PALM_EPA_ARA_PE_14_c (Phospholipid: diacylglycerol acyltransferase (16:0/20:5(5Z,8Z,11Z,14Z,17Z)/20:4(5Z,8Z,11Z,14Z))): 1-Acyl-sn-glycero-3-phosphoethanolamine (n-C18:1) + Triacylglycerol (16:0/20:5(5Z,8Z,11Z,14Z,17Z)/20:4(5Z,8Z,11Z,14Z)) = 1,2-Diacyl-sn-glycerol(16:0/20:5(5Z,8Z,11Z,14Z,17Z)) + Phosphatidylethanolamine(18:1(9Z)/20:4(5Z,8Z,11Z,14Z))
